Organism: Homo sapiens
Source: Surfaceome, subclasses

Members (58):
1. AMIGO1, AMIGO2, AMIGO3, ELFN1, ELFN2, FLRT1, FLRT2, FLRT3, GP1BA, GP1BB, GP5, ISLR2, LINGO1, LINGO2, LINGO3, LINGO4, LRFN1, LRFN2, LRFN3, LRFN4, LRFN5, LRIG1, LRIG2, LRIG3, LRIT1, LRIT2, LRIT3, LRRC15, LRRC19, LRRC24, LRRC25, LRRC32, LRRC38, LRRC3B, LRRC4, LRRC4B, LRRC4C, LRRC52, LRRN1, LRRN2, LRRN3, LRRN4, LRRTM2, LRRTM3, LRRTM4, LRTM1, LRTM2, NRROS, SLITRK1, SLITRK2
2. SLITRK3, SLITRK4, SLITRK5, SLITRK6, TPBG, TPBGL, TRIL, VASN

Category: LRRC;Other